The Colicin V Production (CvpA) Family (TC 9.B.160)

Transporter Classification Database family. Class 9: Incompletely Characterized Transport Systems; subclass 9.B: Putative transport proteins. 16 transport systems.

9.B.160.1.1  Colicin V production protein, CvpA of 234 aas and 4 TMSs.
  Example: CvpA of Acrobacter butzleri [Proteobacteria]
  Protein: A8ESJ6 - Colicin V production protein - Arcobacter butzleri (strain RM4018) - 4 TMS

9.B.160.1.2  CvpA family protein of 206 aas and 4 TMSs.
  Example: CvpA protein of Campylobacter concisus [Proteobacteria]
  Protein: A7ZFA1 - CvpA family protein - Campylobacter concisus (strain 13826) - 4 TMS

9.B.160.1.3  CvpA of 233 aas and 4 TMSs.
  Example: CvpA of Helicobacter pylori [Proteobacteria]
  Protein: Q1CUX7 - Uncharacterized protein - Helicobacter pylori (strain HPAG1) - 3 TMS

9.B.160.1.4  CvpA of 163 aas and 4 or 5 TMSs
  Example: CvpA of Methylotenera mobilis [Proteobacteria]
  Protein: C6WVE5 - Colicin V production protein - Methylotenera mobilis (strain JLW8 / ATCC BAA-1282 / DSM 17540) - 5 TMS

9.B.160.1.5  CvpA of 173 aas and 4 TMSs
  Example: CvpA of Desulfovibrio desulfuricans [Proteobacteria]
  Protein: F0JDF9 - Colicin V production protein - Desulfovibrio desulfuricans ND132 - 3 TMS

9.B.160.1.6  CvpA of 182 aas and 5 TMSs
  Example: CvpA of Zunongwangia profunda [Bacteroidetes]
  Protein: D5BDU3 - Colicin V production protein - Zunongwangia profunda (strain DSM 18752 / CCTCC AB 206139 / SM-A87) - 5 TMS

9.B.160.1.7  CvpA of 192 aas and 4 TMSs
  Example: CvpA of Granulicella tundricola [Acidobacteria]
  Protein: E8X5B7 - Colicin V production protein - Acidobacterium sp. (strain MP5ACTX9) - 4 TMS

9.B.160.1.8  CvpA of 164 aas and 5 TMSs
  Example: CvpA of Photobacterium profundum [Proteobacteria]
  Protein: Q6LNU9 - Putative bacteriocin production protein - Photobacterium profundum - 5 TMS

9.B.160.1.9  CvpA of 170 aas and 5 TMSs
  Example: CvpA of Herpetosiphon aurantiacus [Chloroflexi]
  Protein: A9B095 - Colicin V production protein - Herpetosiphon aurantiacus (strain ATCC 23779 / DSM 785) - 5 TMS

9.B.160.1.10  CvpA of 394 aas and 4 N-terminal TMSs. The C-terminal hydrophilic domain appears to be homologous to proteases.
  Example: CvpA of Kocuria rhizophila [Actinobacteria]
  Protein: B2GH49 - Putative S1C family peptidase - Kocuria rhizophila (strain ATCC 9341 / DSM 348 / NBRC 103217 / DC2201) - 4 TMS

9.B.160.1.11  CvpA of 166 aas and 4 TMSs
  Example: CvpA of Treponema primitia [Spiroahaetes]
  Protein: F5YII1 - CvpA family protein - Treponema primitia (strain ATCC BAA-887 / DSM 12427 / ZAS-2) - 4 TMS

9.B.160.1.12  CvpA of 163 aas and 4 TMSs
  Example: CvpA of Halothermothrix orenii [Firmicutes]
  Protein: B8D296 - Colicin V production protein - Halothermothrix orenii (strain H 168 / OCM 544 / DSM 9562) - 4 TMS

9.B.160.1.13  CvpA of 170 aas and 4 TMSs
  Example: CvpA of Aminobacterium colombiense [Synergistetes]
  Protein: D5EE66 - Colicin V production protein - Aminobacterium colombiense (strain DSM 12261 / ALA-1) - 4 TMS

9.B.160.1.14  Uncharacterized protein of 227 aas and 4 TMSs
  Example: UP of Magnetospirillum gryphiswaldense [Proteobacteria]
  Protein: A4TZ39 - Protein, required for colicin V production - Magnetospirillum gryphiswaldense - 4 TMS

9.B.160.1.15  Uncharacterized protein of 167 aas and 4 TMSs
  Example: UP of Lawsonia intracellularis [Proteobacteria]
  Protein: Q1MQG2 - Uncharacterized membrane protein, required for colicin V production - Lawsonia intracellularis (strain PHE/MN1-00) - 4 TMS

9.B.160.1.16  Colicin V production protein of 162 aas and 5 TMSs, CvpA (Fath et al. 1989).
  Example: CvpA of E. coli
  Protein: cvpA (P08550) - Colicin V production protein - Escherichia coli (strain K12) - 5 TMS - Cell inner membrane / Multi-pass membrane protein